Overview of the characterized metabolite transporters of the heterotrophic plastid
The Metabolite Transporters of the Plastid Envelope: An Update. Fabio Facchinelli, et al. Front Plant Sci. 2011;2:50. PMC3355759, Figure 5

Overview of the characterized metabolite transporters of the heterotrophic plastid. Non-photosynthetic plastids rely on the import of photosynthates to drive the metabolic reactions in the sink tissues. Glucose 6-phosphate is transported by GPT to provide heterotrophic plastids with substrates further used to produce reducing equivalents and storage compounds. In maize, the substrate for starch synthesis, ADP-glucose, is produced in the cytoplasm and shuttled to the seeds by the brittle-1 transporter. Abbreviations: ADP-Glc, ADP-glucose; BT1, Brittle-1 ADP-glucose carrier; Glc 1-P, glucose 1-phosphate; Glc 6-P, glucose 6-phosphate; GPT, glucose 6-phosphate/phosphate translocator; Mal, maltose; NTT, nucleoside triphosphate transporter; OPPP, oxidative pentose phosphate pathway; 3-PGA, 3-phosphoglyceric acid; PEP, phosphoenolpyruvate; Pi, inorganic phosphate; PPi, pyrophosphate; PPT, PEP/phosphate translocator; XPT, xylulose 5-phosphate/phosphate translocator; Xul 5-P, xylulose 5-phosphate.

Text mining of the figure suggests these Homo sapiens genes: PAEP, GPT, WDTC1, PPT1
